ABTB2 (Homo sapiens): relations recorded in Comparative Toxicogenomics Database
Gene-to-gene relations here were derived automatically, often by joining two papers through a shared chemical. They need not mean that one gene acts on the other.

ABTB2 has its expression controlled by NOG [PMID 27188386]; TGFB1 [PMID 30165855].
ABTB2 is affected by (-)-demecolcine [PMID 23649840]; 17beta-estradiol [PMID 30165855, 31614463]; Arsenic [PMID 25304211]; N(alpha)-methyl-L-tryptophan [PMID 31054353]; S-(1,2-dichlorovinyl)-L-cysteine [PMID 35811015]; Vincristine [PMID 23649840]; Zinc deficiency [PMID 18593933]; aristolochic acid A [PMID 33212167]; benzo[a]pyrene [PMID 19770486, 26238291, 27901495]; benzo[a]pyrene diol epoxide I [PMID 19150397]; bis(2-ethylhexyl) phthalate [PMID 31163220]; caffeine [PMID 35688186]; cisplatin [PMID 19561079]; copper(II) sulfate [PMID 19549813]; cyclosporin A [PMID 20106945]; cylindrospermopsin [PMID 24921660]; dicrotophos [PMID 28302478]; dinophysistoxin 1 [PMID 28939011]; diuron [PMID 35967413]; dorsomorphin [PMID 27188386]; doxorubicin [PMID 25529476, 29803840]; formaldehyde [PMID 23649840]; hydrogen peroxide [PMID 20044591]; lipopolysaccharide [PMID 35811015]; methylmercury chloride [PMID 28001369].
ABTB2 is affected by paracetamol [PMID 21420995, 29067470, 33387578]; phenobarbital [PMID 19159669, 23091169]; phenylmercury acetate [PMID 26272509, 27188386]; silicon dioxide [PMID 25351596]; sodium arsenite [PMID 21281968]; triclosan [PMID 30510588]; urethane [PMID 28818685]; valproic acid [PMID 24383497, 26272509, 28001369, 29154799].